Reaction: 3,4-Dihydroxyphenylacetate + AADC <-> Enzyme-ligand complex (SABIO-RK)

Rattus norvegicus: aromatic-L-amino-acid decarboxylase (EC 4.1.1.28), Ddc (P14173). Source: Rat liver aromatic L-amino acid decarboxylase: spectroscopic and kinetic analysis of the coenzyme and reaction intermediates (PMID 8422386).
  AADC + 3,4-Dihydroxyphenylacetate => Enzyme-ligand complex; tissue liver